Relations of Homo sapiens CNOT10 in Comparative Toxicogenomics Database, through Pathway Commons
Gene-to-gene relations here were derived automatically, often by joining two papers through a shared chemical. They need not mean that one gene acts on the other.

CNOT10 has its state changed by OGA.
CNOT10 is affected by Arsenic [PMID 25304211]; N(alpha)-methyl-L-tryptophan [PMID 31054353]; Resveratrol [PMID 23557933]; aristolochic acid A [PMID 33212167]; bisphenol A [PMID 31601247, 33376534]; cyclosporin A [PMID 20106945, 25562108]; dicrotophos [PMID 28302478]; doxorubicin [PMID 29803840]; enzyme inhibitor [PMID 23301498]; ivermectin [PMID 32959892]; sunitinib [PMID 31533062].